# WNT8A
Organism: Homo sapiens
Identifier: Q9H1J5
Protein name: Protein Wnt-8a

Regulation collected from pathway and interaction resources:
1. DKK1 (Dickkopf-related protein 1) inhibits WNT8A [ACSN, CellChatDB-cofactors; PMID 11448771, 17804805, 22807036]
2. FRZB (Secreted frizzled-related protein 3) activates (majority of sources) or inhibits WNT8A [CellChatDB-cofactors, CellPhoneDB, SIGNOR, SignaLink3; PMID 9326585, 23331499]
3. WIF1 (Wnt inhibitory factor 1) activates (majority of sources) or inhibits WNT8A [CellChatDB-cofactors, CellPhoneDB, SIGNOR, SignaLink3, Wang; PMID 10201374, 23331499]
4. Signalling regulators without a cited paper, each inhibits WNT8A: CER1, SFRP1, SFRP2, SFRP4, SFRP5 [CellChatDB-cofactors, CellPhoneDB, Wang]; DKK2, DKK4, DRAXIN, IGFBP4, NOTUM, SERPINF1, SOST, SOSTDC1 [CellChatDB-cofactors]
5. Signalling regulators without a cited paper, each activates WNT8A: GLI1, GLI2, GLI3 [Wang]; PORCN [CellChatDB-cofactors, Wang]; RSPO1, RSPO2, RSPO3, RSPO4 [CellChatDB-cofactors]
6. PRDM14 (PR domain zinc finger protein 14) regulates transcription of WNT8A [HOCOMOCO, PAZAR, DoRothEA confidence C; PMID 20953172]

Intercellular roles and location: ecm, ligand, secreted
SignaLink pathways: WNT